EC 3.2.1.78, mannan endo-1,4-beta-mannosidase (SABIO-RK enzyme)
Other names: 4-beta-D-mannan mannanohydrolase; endo-1,4-beta-mannanase; endo-beta-1,4-mannase; beta-mannanase B; beta-1, 4-mannan 4-mannanohydrolase; endo-beta-mannanase; beta-D-mannanase; 1,4-beta-D-mannan mannanohydrolase
Class: Hydrolases > Glycosidases > Hydrolysing O-glycosyl compounds

Reactions measured:
- H2O + 1,4-beta-D-Mannan <-> D-Mannose + 1,4-beta-D-Mannan
- H2O + Galactomannan <-> hydrolyzed Galactomannan
- H2O + Man-beta(1-4)Man-beta(1-4)Man-beta(1-4)Man-beta(1-4)Man <-> Man-beta(1-4)Man + Man-beta(1-4)Man-beta(1-4)Man
- H2O + Glucomannan <-> hydrolyzed Glucomannan
- H2O + 1,4-beta-D-Mannan <-> hydrolyzed 1,4-beta-D-Mannan
- H2O + Mannohexaose <-> hydrolyzed Mannohexaose